Glycan: (GlcNAc)2 (Man)2
KEGG glycan G08386

[Properties]
Mass: 748.7
Composition: (GlcNAc)2 (Man)2

[Cross-references]
CCSD
GlyTouCan: G71626IG
JCGGDB: JCGG-STR013949
